FARP1: pathway-derived functional interactions
Reactome functional interaction network. Organism: Homo sapiens.

- FARP1 acts on [activation] RHOA.
- FARP1 is functionally linked, without direction, to [same complex, shared input] RHOF.